Reaction: H2O + Oxidized ferredoxin + Calcidiol <-> O2 + Reduced ferredoxin + Vitamin D3 (SABIO-RK)